MNXR171848: reaction in the MetaNetX namespace

Reaction: acetyl-CoA + 6 malonyl-CoA + 6 H(+) = naphtopyrone YWA1 + 6 CO2 + 7 CoA + H2O
Mass and charge balanced.
Compounds:
- acetyl-CoA (MNXM1104266; chebi:57288), C23H34N7O17P3S, charge -4, SMILES CC(=O)SCCNC(=O)CCNC(=O)[C@H](O)C(C)(C)COP(=O)([O-])OP(=O)([O-])OC[C@H]1O[C@@H](N2C=NC3=C2N=CN=C3N)[C@H](O)[C@@H]1OP(=O)([O-])[O-]
- malonyl-CoA (MNXM1106093; chebi:57384), C24H33N7O19P3S, charge -5, SMILES CC(C)(COP(=O)([O-])OP(=O)([O-])OC[C@H]1O[C@@H](N2C=NC3=C2N=CN=C3N)[C@H](O)[C@@H]1OP(=O)([O-])[O-])[C@@H](O)C(=O)NCCC(=O)NCCSC(=O)CC(=O)[O-]
- H(+) (MNXM1; mnx:PROTON), H, charge 1, SMILES [H+]
- naphtopyrone YWA1 (MNXM128792; chebi:133763), C14H12O6, charge 0, SMILES CC1(O)CC(=O)C2=C(O)C3=C(O)C=C(O)C=C3C=C2O1
- CO2 (MNXM13; chebi:16526), CO2, charge 0, SMILES O=C=O
- CoA (MNXM727276; chebi:57287), C21H32N7O16P3S, charge -4, SMILES CC(C)(COP(=O)([O-])OP(=O)([O-])OC[C@H]1O[C@@H](N2C=NC3=C2N=CN=C3N)[C@H](O)[C@@H]1OP(=O)([O-])[O-])[C@@H](O)C(=O)NCCC(=O)NCCS
- H2O (WATER; mnx:WATER), H2O, charge 0, SMILES [H]O[H]

The same reaction in each source database:
- Rhea 62652: 6 malonyl-CoA + acetyl-CoA + 6 H(+) = naphtopyrone YWA1 + 6 CO2 + 7 CoA + H2O
